calmodulin-binding transcription activator
KEGG ortholog K21596
Symbol: CAMTA

[Diseases]
  Nonprogressive cerebellar ataxia with mental retardation (H02273)

[Functional classification]
  KEGG Orthology (KO) > Brite Hierarchies > Protein families: genetic information processing > Transcription factors
  Transcription factors > Eukaryotic type > Other transcription factors > Others

[Genes in model organisms]
  Homo sapiens (human): CAMTA2, CAMTA1
  Mus musculus (house mouse): Camta1, Camta2
  Drosophila melanogaster (fruit fly): Camta
  Caenorhabditis elegans (nematode): camt-1
  Arabidopsis thaliana (thale cress): AT1G67310, SR1, AT3G16940, EICBP.B, AT5G64220
  Rattus norvegicus (rat): Camta2, Camta1
  Danio rerio (zebrafish): camta2, camta1b, camta1a
  Oryza sativa japonica (Japanese rice): 4327253, 4331903, 4333007, 4335664, 4343265, 4343953, 4348485

[References]
  Bouche N et al. A novel family of calmodulin-binding transcription activators in multicellular organisms. J Biol Chem 277:21851-61 (2002) doi:10.1074/jbc.M200268200
